Organism: Escherichia coli K-12 MG1655
EC: 2.7.8.8
Location: Cytoplasm. Cell inner membrane; Peripheral membrane protein; Cytoplasmic side
General function: Involved in phosphotransferase activity, for other substituted phosphate groups
Specific function: CDP-diacylglycerol + L-serine = CMP + (3-sn- phosphatidyl)-L-serine

## Pathways
phospholipid biosynthesis CL(15:0cyclo/15:0cyclo/15:0cyclo/18:1(9Z)) (PW001064); phospholipid biosynthesis CL(15:0cyclo/15:0cyclo/15:0cyclo/19:0cycv8c) (PW001065); phospholipid biosynthesis CL(15:0cyclo/15:0cyclo/18:1(9Z)/15:0cyclo) (PW001082); phospholipid biosynthesis (CL(10:0(3-OH)/17:0cycw7c/14:0/14:0)) (PW001907); phospholipid biosynthesis (CL(10:0/17:0cycw7c/14:0/14:0)) (PW001912); phospholipid biosynthesis (CL(12:0(3-OH)/12:0(3-OH)/12:0/12:0)) (PW001915); phospholipid biosynthesis (CL(12:0(3-OH)/12:0/12:0/12:0)) (PW001917); phospholipid biosynthesis (CL(12:0(3-OH)/17:0cycw7c/12:0/12:0)) (PW001923); phospholipid biosynthesis (CL(12:0/12:0(3-OH)/12:0/12:0)) (PW001929); phospholipid biosynthesis (CL(12:0/17:0cycw7c/12:0/12:0)) (PW001932); phospholipid biosynthesis (CL(14:0(3-OH)/14:0(3-OH)/14:0/14:0)) (PW001936); phospholipid biosynthesis (CL(14:0(3-OH)/14:0/14:0/14:0)) (PW001937); phospholipid biosynthesis (CL(14:0(3-OH)/16:0/16:0/16:0)) (PW001938); phospholipid biosynthesis (CL(14:0(3-OH)/16:1(9Z)/14:0/14:0)) (PW001940); phospholipid biosynthesis (CL(14:0(3-OH)/17:0cycw7c/14:0/14:0)) (PW001942); phospholipid biosynthesis (CL(14:0/14:0(3-OH)/14:0/14:0)) (PW001944); phospholipid biosynthesis (CL(14:0/15:0cyclo/17:0cycw7c/14:0) (PW001030); phospholipid biosynthesis (CL(15:0/14:0(3-OH)/14:0/14:0)) (PW001947); phospholipid biosynthesis (CL(15:0cyclo/15:0cyclo/15:0cyclo/15:0cyclo)) (PW002015); phospholipid biosynthesis (CL(15:0cyclo/15:0cyclo/18:1(9Z)/16:0)) (PW001713); phospholipid biosynthesis (CL(15:0cyclo/15:0cyclo/19:0cycv8c/19:0cycv8c)) (PW001789); phospholipid biosynthesis (CL(15:0cyclo/16:0/19:0cycv8c/15:0cyclo)) (PW001114); phospholipid biosynthesis (CL(16:0/12:0/12:0/12:0)) 2 (PW001952); phospholipid biosynthesis (CL(16:1(9Z)/10:0/14:0/14:0)) (PW001954); phospholipid biosynthesis (CL(16:1(9Z)/12:0/12:0/12:0)) (PW001955); phospholipid biosynthesis (CL(16:1(9Z)/14:0(3-OH)/14:0/14:0)) (PW001957); phospholipid biosynthesis (CL(16:1(9Z)/18:1(9Z)/16:1(9Z)/14:0)) (PW001759); phospholipid biosynthesis (CL(16:1(9Z)/19:0/14:0/14:0)) (PW001960); phospholipid biosynthesis (CL(16:1(9Z)/19:0/16:0/16:0)) (PW001961); phospholipid biosynthesis (CL(16:1(9Z)/19:0/16:1(9Z)/19:0)) (PW001962); phospholipid biosynthesis (CL(17:0/16:1(9Z)/14:0/14:0)) (PW001963); phospholipid biosynthesis (CL(17:0/16:1(9Z)/16:0/16:0)) (PW001964); phospholipid biosynthesis (CL(17:0cycw7c/10:0(3-OH)/10:0/10:0)) (PW001965); phospholipid biosynthesis (CL(17:0cycw7c/10:0(3-OH)/14:0/14:0)) (PW001966); phospholipid biosynthesis (CL(17:0cycw7c/10:0/14:0/14:0)) (PW001968); phospholipid biosynthesis (CL(17:0cycw7c/12:0(3-OH)/17:0cycw7c/12:0(3-OH))) (PW001970); phospholipid biosynthesis (CL(17:0cycw7c/12:0/12:0/12:0)) (PW001972); phospholipid biosynthesis (CL(17:0cycw7c/16:1(9Z)/14:0/17:0cycw7c)) (PW001692); phospholipid biosynthesis (CL(17:0cycw7c/16:1(9Z)/16:1(9Z)/14:0)) (PW001694); phospholipid biosynthesis (CL(17:0cycw7c/16:1(9Z)/17:0cycw7c/14:0)) (PW001695); phospholipid biosynthesis (CL(17:0cycw7c/16:1(9Z)/17:0cycw7c/16:1(9Z))) (PW001696); phospholipid biosynthesis (CL(17:0cycw7c/16:1(9Z)/17:0cycw7c/17:0cycw7c)) (PW001697); phospholipid biosynthesis (CL(17:0cycw7c/16:1(9Z)/17:0cycw7c/18:1(9Z))) (PW001698); phospholipid biosynthesis (CL(17:0cycw7c/16:1(9Z)/17:0cycw7c/19:0cycv8c)) (PW001699); phospholipid biosynthesis (CL(17:0cycw7c/16:1(9Z)/18:1(9Z)/17:0cycw7c)) (PW001700); phospholipid biosynthesis (CL(17:0cycw7c/16:1(9Z)/19:0cycv8c/17:0cycw7c)) (PW001701); phospholipid biosynthesis (CL(17:0cycw7c/17:0cycw7c/14:0/15:0cyclo)) (PW001702); phospholipid biosynthesis (CL(17:0cycw7c/17:0cycw7c/14:0/16:0)) (PW001703); phospholipid biosynthesis (CL(17:0cycw7c/17:0cycw7c/14:0/16:1(9Z))) (PW001704); phospholipid biosynthesis (CL(17:0cycw7c/17:0cycw7c/14:0/17:0cycw7c)) (PW001705); phospholipid biosynthesis (CL(17:0cycw7c/17:0cycw7c/14:0/18:1(9Z))) (PW001706); phospholipid biosynthesis (CL(17:0cycw7c/17:0cycw7c/14:0/19:0cycv8c)) (PW001707); phospholipid biosynthesis (CL(17:0cycw7c/17:0cycw7c/17:0cycw7c/14:0)) (PW001708); phospholipid biosynthesis (CL(17:0cycw7c/17:0cycw7c/17:0cycw7c/17:0cycw7c)) (PW001709); phospholipid biosynthesis (CL(17:0cycw7c/18:1(9Z)/14:0/14:0)) (PW001710); phospholipid biosynthesis (CL(17:0cycw7c/18:1(9Z)/14:0/17:0cycw7c)) (PW001711); phospholipid biosynthesis (CL(17:0cycw7c/18:1(9Z)/14:0/18:1(9Z))) (PW001712); phospholipid biosynthesis (CL(17:0cycw7c/18:1(9Z)/17:0cycw7c/14:0)) (PW001464); phospholipid biosynthesis (CL(17:0cycw7c/18:1(9Z)/17:0cycw7c/17:0cycw7c)) (PW001465); phospholipid biosynthesis (CL(17:0cycw7c/18:1(9Z)/17:0cycw7c/18:1(9Z))) (PW001466); phospholipid biosynthesis (CL(17:0cycw7c/18:1(9Z)/17:0cycw7c/19:0cycv8c)) (PW001467); phospholipid biosynthesis (CL(17:0cycw7c/18:1(9Z)/18:1(9Z)/14:0)) (PW001473); phospholipid biosynthesis (CL(17:0cycw7c/18:1(9Z)/19:0cycv8c/17:0cycw7c)) (PW001474); phospholipid biosynthesis (CL(17:0cycw7c/19:0cycv8c/14:0/14:0)) (PW001475); phospholipid biosynthesis (CL(17:0cycw7c/19:0cycv8c/14:0/17:0cycw7c)) (PW001476); phospholipid biosynthesis (CL(17:0cycw7c/19:0cycv8c/14:0/19:0cycv8c)) (PW001482); phospholipid biosynthesis (CL(17:0cycw7c/19:0cycv8c/17:0cycw7c/14:0)) (PW001483); phospholipid biosynthesis (CL(17:0cycw7c/19:0cycv8c/17:0cycw7c/19:0cycv8c)) (PW001484); phospholipid biosynthesis (CL(17:0cycw7c/19:0cycv8c/19:0cycv8c/14:0)) (PW001485); phospholipid biosynthesis (CL(18:0/10:0/10:0/10:0)) (PW001974); phospholipid biosynthesis (CL(18:0/12:0/12:0/12:0)) (PW001975); phospholipid biosynthesis (CL(18:1(11Z)/10:0/10:0/10:0)) (PW001976); phospholipid biosynthesis (CL(18:1(11Z)/12:0/12:0/12:0)) (PW001977); phospholipid biosynthesis (CL(18:1(11Z)/17:0/14:0/14:0)) (PW001978); phospholipid biosynthesis (CL(18:1(11Z)/19:0/14:0/14:0)) (PW001979); phospholipid biosynthesis (CL(18:1(11Z)/19:0/19:0/19:0)) (PW001981); phospholipid biosynthesis (CL(18:1(9Z)/14:0/14:0/14:0)) (PW001493); phospholipid biosynthesis (CL(18:1(9Z)/14:0/14:0/17:0cycw7c)) (PW001492); phospholipid biosynthesis (CL(18:1(9Z)/14:0/14:0/18:1(9Z))) (PW001494); phospholipid biosynthesis (CL(18:1(9Z)/14:0/14:0/19:0cycv8c)) (PW001495); phospholipid biosynthesis (CL(18:1(9Z)/14:0/17:0cycw7c/14:0)) (PW001498); phospholipid biosynthesis (CL(18:1(9Z)/14:0/17:0cycw7c/17:0cycw7c)) (PW001499); phospholipid biosynthesis (CL(18:1(9Z)/14:0/18:1(9Z)/14:0)) (PW001500); phospholipid biosynthesis (CL(18:1(9Z)/14:0/19:0cycv8c/14:0)) (PW001502); phospholipid biosynthesis (CL(18:1(9Z)/14:0/19:0cycv8c/19:0cycv8c) 2) (PW001781); phospholipid biosynthesis (CL(18:1(9Z)/14:0/19:0cycv8c/19:0cycv8c)) (PW001506); phospholipid biosynthesis (CL(18:1(9Z)/15:0cyclo/14:0/15:0cyclo)) (PW001507); phospholipid biosynthesis (CL(18:1(9Z)/15:0cyclo/14:0/18:1(9Z))) (PW001514); phospholipid biosynthesis (CL(18:1(9Z)/15:0cyclo/15:0cyclo/14:0)) (PW001515); phospholipid biosynthesis (CL(18:1(9Z)/15:0cyclo/15:0cyclo/17:0cycw7c)) (PW001516); phospholipid biosynthesis (CL(18:1(9Z)/15:0cyclo/15:0cyclo/19:0cycv8c)) (PW001517); phospholipid biosynthesis (CL(18:1(9Z)/15:0cyclo/16:0/18:1(9Z))) (PW001518); phospholipid biosynthesis (CL(18:1(9Z)/15:0cyclo/16:1(9Z)/18:1(9Z))) (PW001519); phospholipid biosynthesis (CL(18:1(9Z)/15:0cyclo/17:0cycw7c/15:0cyclo)) (PW001527); phospholipid biosynthesis (CL(18:1(9Z)/15:0cyclo/17:0cycw7c/17:0cycw7c)) (PW001528); phospholipid biosynthesis (CL(18:1(9Z)/15:0cyclo/17:0cycw7c/18:1(9Z))) (PW001529); phospholipid biosynthesis (CL(18:1(9Z)/15:0cyclo/18:1(9Z)/14:0)) (PW001530); phospholipid biosynthesis (CL(18:1(9Z)/15:0cyclo/18:1(9Z)/15:0cyclo)) (PW001531); phospholipid biosynthesis (CL(18:1(9Z)/15:0cyclo/18:1(9Z)/16:0)) (PW001532); phospholipid biosynthesis (CL(18:1(9Z)/15:0cyclo/18:1(9Z)/16:1(9Z))) (PW001533); phospholipid biosynthesis (CL(18:1(9Z)/15:0cyclo/18:1(9Z)/17:0cycw7c)) (PW001534); phospholipid biosynthesis (CL(18:1(9Z)/15:0cyclo/18:1(9Z)/18:1(9Z))) (PW001540); phospholipid biosynthesis (CL(18:1(9Z)/15:0cyclo/18:1(9Z)/19:0cycv8c)) (PW001541); phospholipid biosynthesis (CL(18:1(9Z)/15:0cyclo/19:0cycv8c/15:0cyclo)) (PW001577); phospholipid biosynthesis (CL(18:1(9Z)/15:0cyclo/19:0cycv8c/18:1(9Z))) (PW001578); phospholipid biosynthesis (CL(18:1(9Z)/15:0cyclo/19:0cycv8c/19:0cycv8c)) (PW001579); phospholipid biosynthesis (CL(18:1(9Z)/16:0/14:0/14:0)) (PW001580); phospholipid biosynthesis (CL(18:1(9Z)/16:0/14:0/16:0)) (PW001581); phospholipid biosynthesis (CL(18:1(9Z)/16:0/14:0/18:1(9Z))) (PW001582); phospholipid biosynthesis (CL(18:1(9Z)/16:0/16:0/14:0)) (PW002011); phospholipid biosynthesis (CL(18:1(9Z)/16:0/16:0/17:0cycw7c)) (PW002012); phospholipid biosynthesis (CL(18:1(9Z)/16:0/16:0/19:0cycv8c) 2) (PW001783); phospholipid biosynthesis (CL(18:1(9Z)/16:0/16:0/19:0cycv8c)) (PW001583); phospholipid biosynthesis (CL(18:1(9Z)/16:0/16:1(9Z)/18:1(9Z))) (PW002013); phospholipid biosynthesis (CL(18:1(9Z)/16:0/17:0cycw7c/16:0)) (PW001584); phospholipid biosynthesis (CL(18:1(9Z)/16:0/17:0cycw7c/17:0cycw7c)) (PW001585); phospholipid biosynthesis (CL(18:1(9Z)/16:0/17:0cycw7c/18:1(9Z))) (PW001586); phospholipid biosynthesis (CL(18:1(9Z)/16:0/18:1(9Z)/14:0)) (PW001587); phospholipid biosynthesis (CL(18:1(9Z)/16:0/18:1(9Z)/16:1(9Z))) (PW001594); phospholipid biosynthesis (CL(18:1(9Z)/16:0/18:1(9Z)/17:0cycw7c)) (PW001595); phospholipid biosynthesis (CL(18:1(9Z)/16:0/18:1(9Z)/18:1(9Z))) (PW001596); phospholipid biosynthesis (CL(18:1(9Z)/16:0/18:1(9Z)/19:0cycv8c)) (PW001597); phospholipid biosynthesis (CL(18:1(9Z)/16:0/19:0cycv8c/16:0)) (PW001598); phospholipid biosynthesis (CL(18:1(9Z)/16:0/19:0cycv8c/18:1(9Z))) (PW001599); phospholipid biosynthesis (CL(18:1(9Z)/16:0/19:0cycv8c/19:0cycv8c)) (PW001600); phospholipid biosynthesis (CL(18:1(9Z)/16:1(9Z)/14:0/14:0)) (PW001601); phospholipid biosynthesis (CL(18:1(9Z)/16:1(9Z)/14:0/16:1(9Z))) (PW001607); phospholipid biosynthesis (CL(18:1(9Z)/16:1(9Z)/14:0/18:1(9Z))) (PW001608); phospholipid biosynthesis (CL(18:1(9Z)/16:1(9Z)/16:1(9Z)/14:0)) (PW001609); phospholipid biosynthesis (CL(18:1(9Z)/16:1(9Z)/16:1(9Z)/17:0cycw7c)) (PW001610); phospholipid biosynthesis (CL(18:1(9Z)/16:1(9Z)/16:1(9Z)/19:0cycv8c)) (PW001612); phospholipid biosynthesis (CL(18:1(9Z)/16:1(9Z)/17:0cycw7c/16:1(9Z))) (PW001613); phospholipid biosynthesis (CL(18:1(9Z)/16:1(9Z)/17:0cycw7c/17:0cycw7c)) (PW001618); phospholipid biosynthesis (CL(18:1(9Z)/16:1(9Z)/17:0cycw7c/18:1(9Z))) (PW001619); phospholipid biosynthesis (CL(18:1(9Z)/16:1(9Z)/18:1(9Z)/14:0)) (PW001620); phospholipid biosynthesis (CL(18:1(9Z)/16:1(9Z)/18:1(9Z)/17:0cycw7c)) (PW002014); phospholipid biosynthesis (CL(18:1(9Z)/16:1(9Z)/18:1(9Z)/19:0cycv8c)) (PW001623); phospholipid biosynthesis (CL(18:1(9Z)/16:1(9Z)/19:0cycv8c/16:1(9Z))) (PW001629); phospholipid biosynthesis (CL(18:1(9Z)/16:1(9Z)/19:0cycv8c/18:1(9Z)) 2) (PW001784); phospholipid biosynthesis (CL(18:1(9Z)/16:1(9Z)/19:0cycv8c/18:1(9Z))) (PW001630); phospholipid biosynthesis (CL(18:1(9Z)/16:1(9Z)/19:0cycv8c/19:0cycv8c)) (PW001632); phospholipid biosynthesis (CL(18:1(9Z)/17:0cycw7c/14:0/14:0)) (PW001633); phospholipid biosynthesis (CL(18:1(9Z)/17:0cycw7c/14:0/17:0cycw7c)) (PW001634); phospholipid biosynthesis (CL(18:1(9Z)/17:0cycw7c/14:0/18:1(9Z))) (PW001635); phospholipid biosynthesis (CL(18:1(9Z)/17:0cycw7c/17:0cycw7c/14:0)) (PW001638); phospholipid biosynthesis (CL(18:1(9Z)/17:0cycw7c/17:0cycw7c/17:0cycw7c)) (PW001640); phospholipid biosynthesis (CL(18:1(9Z)/17:0cycw7c/17:0cycw7c/18:1(9Z))) (PW001644); phospholipid biosynthesis (CL(18:1(9Z)/17:0cycw7c/17:0cycw7c/19:0cycv8c)) (PW001645); phospholipid biosynthesis (CL(18:1(9Z)/17:0cycw7c/18:1(9Z)/14:0)) (PW001646); phospholipid biosynthesis (CL(18:1(9Z)/17:0cycw7c/18:1(9Z)/17:0cycw7c)) (PW001647); phospholipid biosynthesis (CL(18:1(9Z)/17:0cycw7c/19:0cycv8c/17:0cycw7c)) (PW001648); phospholipid biosynthesis (CL(18:1(9Z)/18:1(9Z)/14:0/14:0)) (PW001649); phospholipid biosynthesis (CL(18:1(9Z)/18:1(9Z)/14:0/15:0cyclo)) (PW001664); phospholipid biosynthesis (CL(18:1(9Z)/18:1(9Z)/14:0/16:0)) (PW001665); phospholipid biosynthesis (CL(18:1(9Z)/18:1(9Z)/14:0/16:1(9Z))) (PW001666); phospholipid biosynthesis (CL(18:1(9Z)/18:1(9Z)/14:0/17:0cycw7c)) (PW001667); phospholipid biosynthesis (CL(18:1(9Z)/18:1(9Z)/14:0/18:1(9Z))) (PW001668); phospholipid biosynthesis (CL(18:1(9Z)/18:1(9Z)/14:0/19:0cycv8c)) (PW001669); phospholipid biosynthesis (CL(18:1(9Z)/18:1(9Z)/17:0cycw7c/14:0)) (PW001670); phospholipid biosynthesis (CL(18:1(9Z)/18:1(9Z)/17:0cycw7c/15:0cyclo)) (PW001671); phospholipid biosynthesis (CL(18:1(9Z)/18:1(9Z)/17:0cycw7c/16:0)) (PW001672); phospholipid biosynthesis (CL(18:1(9Z)/18:1(9Z)/17:0cycw7c/16:1(9Z))) (PW001673); phospholipid biosynthesis (CL(18:1(9Z)/18:1(9Z)/17:0cycw7c/17:0cycw7c)) (PW001679); phospholipid biosynthesis (CL(18:1(9Z)/18:1(9Z)/17:0cycw7c/18:1(9Z))) (PW001680); phospholipid biosynthesis (CL(18:1(9Z)/18:1(9Z)/17:0cycw7c/19:0cycv8c)) (PW001685); phospholipid biosynthesis (CL(18:1(9Z)/18:1(9Z)/18:1(9Z)/14:0)) (PW001686); phospholipid biosynthesis (CL(18:1(9Z)/18:1(9Z)/18:1(9Z)/17:0cycw7c)) (PW001687); phospholipid biosynthesis (CL(18:1(9Z)/18:1(9Z)/18:1(9Z)/19:0cycv8c)) (PW001026); phospholipid biosynthesis (CL(18:1(9Z)/18:1(9Z)/18:1(9Z)/19:0cycv8c)) 1440195714 (PW001034); phospholipid biosynthesis (CL(18:1(9Z)/18:1(9Z)/18:1(9Z)/19:0cycv8c)) 2 (PW001186); phospholipid biosynthesis (CL(18:1(9Z)/18:1(9Z)/19:0cycv8c/14:0)) (PW001688); phospholipid biosynthesis (CL(18:1(9Z)/18:1(9Z)/19:0cycv8c/15:0cyclo)) (PW001185); phospholipid biosynthesis (CL(18:1(9Z)/18:1(9Z)/19:0cycv8c/16:0)) (PW001194); phospholipid biosynthesis (CL(18:1(9Z)/18:1(9Z)/19:0cycv8c/16:0)) 1442332377 (PW001956); phospholipid biosynthesis (CL(18:1(9Z)/18:1(9Z)/19:0cycv8c/16:1(9Z)) (PW001212); phospholipid biosynthesis (CL(18:1(9Z)/18:1(9Z)/19:0cycv8c/17:0cycw7c)) (PW001210); phospholipid biosynthesis (CL(18:1(9Z)/19:0cycv8c/14:0/14:0)) (PW001211); phospholipid biosynthesis (CL(18:1(9Z)/19:0cycv8c/14:0/18:1(9Z))) (PW001233); phospholipid biosynthesis (CL(18:1(9Z)/19:0cycv8c/14:0/19:0cycv8c)) (PW001234); phospholipid biosynthesis (CL(18:1(9Z)/19:0cycv8c/17:0cycw7c/17:0cycw7c)) (PW001240); phospholipid biosynthesis (CL(18:1(9Z)/19:0cycv8c/17:0cycw7c/18:1(9Z))) (PW001241); phospholipid biosynthesis (CL(18:1(9Z)/19:0cycv8c/18:1(9Z)/14:0)) (PW001244); phospholipid biosynthesis (CL(18:1(9Z)/19:0cycv8c/18:1(9Z)/17:0cycw7c)) (PW001248); phospholipid biosynthesis (CL(18:1(9Z)/19:0cycv8c/19:0cycv8c/14:0)) (PW001249); phospholipid biosynthesis (CL(18:1/18:1/18:1/18:1)) (PW001027); phospholipid biosynthesis (CL(19:0cycv8c/14:0/14:0/17:0cycw7c)) (PW001251); phospholipid biosynthesis (CL(19:0cycv8c/14:0/14:0/19:0cycv8c)) (PW001253); phospholipid biosynthesis (CL(19:0cycv8c/14:0/17:0cycw7c/14:0)) (PW001262); phospholipid biosynthesis (CL(19:0cycv8c/14:0/17:0cycw7c/17:0cycw7c)) (PW001263); phospholipid biosynthesis (CL(19:0cycv8c/14:0/19:0cycv8c/14:0)) (PW001275); phospholipid biosynthesis (CL(19:0cycv8c/15:0cyclo/14:0/15:0cyclo)) (PW001276); phospholipid biosynthesis (CL(19:0cycv8c/15:0cyclo/14:0/19:0cycv8c)) (PW001291); phospholipid biosynthesis (CL(19:0cycv8c/15:0cyclo/15:0cyclo/14:0)) (PW001292); phospholipid biosynthesis (CL(19:0cycv8c/15:0cyclo/15:0cyclo/17:0cycw7c)) (PW001298); phospholipid biosynthesis (CL(19:0cycv8c/15:0cyclo/16:0/19:0cycv8c)) (PW001299); phospholipid biosynthesis (CL(19:0cycv8c/15:0cyclo/16:1(9Z)/19:0cycv8c)) (PW001300); phospholipid biosynthesis (CL(19:0cycv8c/15:0cyclo/17:0cycw7c/15:0cyclo)) (PW001301); phospholipid biosynthesis (CL(19:0cycv8c/15:0cyclo/17:0cycw7c/17:0cycw7c)) (PW001302); phospholipid biosynthesis (CL(19:0cycv8c/15:0cyclo/18:1(9Z)/19:0cycv8c)) (PW001304); phospholipid biosynthesis (CL(19:0cycv8c/15:0cyclo/19:0cycv8c/14:0)) (PW001309); phospholipid biosynthesis (CL(19:0cycv8c/15:0cyclo/19:0cycv8c/15:0cyclo)) (PW001310); phospholipid biosynthesis (CL(19:0cycv8c/15:0cyclo/19:0cycv8c/16:0)) (PW001316); phospholipid biosynthesis (CL(19:0cycv8c/15:0cyclo/19:0cycv8c/16:1(9Z))) (PW001317); phospholipid biosynthesis (CL(19:0cycv8c/15:0cyclo/19:0cycv8c/18:1(9Z))) (PW001318); phospholipid biosynthesis (CL(19:0cycv8c/15:0cyclo/19:0cycv8c/19:0cycv8c)) (PW001319); phospholipid biosynthesis (CL(19:0cycv8c/16:0/14:0/14:0)) (PW001320); phospholipid biosynthesis (CL(19:0cycv8c/16:0/14:0/16:0)) (PW001321); phospholipid biosynthesis (CL(19:0cycv8c/16:0/14:0/19:0cycv8c)) (PW001322); phospholipid biosynthesis (CL(19:0cycv8c/16:0/16:0/14:0)) (PW001323); phospholipid biosynthesis (CL(19:0cycv8c/16:0/16:0/17:0cycw7c)) (PW001324); phospholipid biosynthesis (CL(19:0cycv8c/16:0/16:1(9Z)/19:0cycv8c)) (PW001326); phospholipid biosynthesis (CL(19:0cycv8c/16:0/17:0cycw7c/16:0)) (PW001331); phospholipid biosynthesis (CL(19:0cycv8c/16:0/17:0cycw7c/17:0cycw7c)) (PW001332); phospholipid biosynthesis (CL(19:0cycv8c/16:0/17:0cycw7c/19:0cycv8c)) (PW001333); phospholipid biosynthesis (CL(19:0cycv8c/16:0/18:1(9Z)/19:0cycv8c)) (PW001334); phospholipid biosynthesis (CL(19:0cycv8c/16:0/19:0cycv8c/14:0)) (PW001340); phospholipid biosynthesis (CL(19:0cycv8c/16:0/19:0cycv8c/16:1(9Z))) (PW001341); phospholipid biosynthesis (CL(19:0cycv8c/16:0/19:0cycv8c/17:0cycw7c)) (PW001372); phospholipid biosynthesis (CL(19:0cycv8c/16:0/19:0cycv8c/18:1(9Z))) (PW001373); phospholipid biosynthesis (CL(19:0cycv8c/16:1(9Z)/14:0/14:0)) (PW001374); phospholipid biosynthesis (CL(19:0cycv8c/16:1(9Z)/14:0/16:1(9Z))) (PW001375); phospholipid biosynthesis (CL(19:0cycv8c/16:1(9Z)/14:0/19:0cycv8c)) (PW001376); phospholipid biosynthesis (CL(19:0cycv8c/16:1(9Z)/16:1(9Z)/14:0)) (PW001377); phospholipid biosynthesis (CL(19:0cycv8c/16:1(9Z)/16:1(9Z)/17:0cycw7c)) (PW001383); phospholipid biosynthesis (CL(19:0cycv8c/16:1(9Z)/17:0cycw7c/16:1(9Z))) (PW001384); phospholipid biosynthesis (CL(19:0cycv8c/16:1(9Z)/17:0cycw7c/17:0cycw7c)) (PW001385); phospholipid biosynthesis (CL(19:0cycv8c/16:1(9Z)/17:0cycw7c/19:0cycv8c)) (PW001386); phospholipid biosynthesis (CL(19:0cycv8c/16:1(9Z)/18:1(9Z)/19:0cycv8c)) (PW001387); phospholipid biosynthesis (CL(19:0cycv8c/16:1(9Z)/19:0cycv8c/14:0)) (PW001388); phospholipid biosynthesis (CL(19:0cycv8c/16:1(9Z)/19:0cycv8c/16:1(9Z))) (PW001394); phospholipid biosynthesis (CL(19:0cycv8c/16:1(9Z)/19:0cycv8c/17:0cycw7c)) (PW001395); phospholipid biosynthesis (CL(19:0cycv8c/16:1(9Z)/19:0cycv8c/18:1(9Z))) (PW001396); phospholipid biosynthesis (CL(19:0cycv8c/17:0cycw7c/14:0/14:0)) (PW001397); phospholipid biosynthesis (CL(19:0cycv8c/17:0cycw7c/14:0/17:0cycw7c)) (PW001403); phospholipid biosynthesis (CL(19:0cycv8c/17:0cycw7c/14:0/19:0cycv8c)) (PW001404); phospholipid biosynthesis (CL(19:0cycv8c/17:0cycw7c/17:0cycw7c/14:0)) (PW001405); phospholipid biosynthesis (CL(19:0cycv8c/17:0cycw7c/17:0cycw7c/19:0cycv8c)) (PW001406); phospholipid biosynthesis (CL(19:0cycv8c/17:0cycw7c/19:0cycv8c/17:0cycw7c)) (PW001408); phospholipid biosynthesis (CL(19:0cycv8c/18:1(9Z)/14:0/14:0)) (PW001414); phospholipid biosynthesis (CL(19:0cycv8c/18:1(9Z)/14:0/18:1(9Z))) (PW001415); phospholipid biosynthesis (CL(19:0cycv8c/18:1(9Z)/14:0/19:0cycv8c)) (PW001420); phospholipid biosynthesis (CL(19:0cycv8c/18:1(9Z)/17:0cycw7c/17:0cycw7c)) (PW001422); phospholipid biosynthesis (CL(19:0cycv8c/18:1(9Z)/17:0cycw7c/18:1(9Z))) (PW001423); phospholipid biosynthesis (CL(19:0cycv8c/18:1(9Z)/18:1(9Z)/14:0)) (PW001424); phospholipid biosynthesis (CL(19:0cycv8c/18:1(9Z)/18:1(9Z)/17:0cycw7c)) (PW001426); phospholipid biosynthesis (CL(19:0cycv8c/18:1(9Z)/19:0cycv8c/14:0)) (PW001428); phospholipid biosynthesis (CL(19:0cycv8c/19:0cycv8c/14:0/14:0)) (PW001432); phospholipid biosynthesis (CL(19:0cycv8c/19:0cycv8c/14:0/15:0cyclo)) (PW001433); phospholipid biosynthesis (CL(19:0cycv8c/19:0cycv8c/14:0/16:0)) (PW001434); phospholipid biosynthesis (CL(19:0cycv8c/19:0cycv8c/14:0/16:1(9Z))) (PW001435); phospholipid biosynthesis (CL(19:0cycv8c/19:0cycv8c/14:0/17:0cycw7c)) (PW001436); phospholipid biosynthesis (CL(19:0cycv8c/19:0cycv8c/14:0/18:1(9Z))) (PW001438); phospholipid biosynthesis (CL(19:0cycv8c/19:0cycv8c/14:0/19:0cycv8c)) (PW001443); phospholipid biosynthesis (CL(19:0cycv8c/19:0cycv8c/17:0cycw7c/14:0)) (PW001444); phospholipid biosynthesis (CL(19:0cycv8c/19:0cycv8c/17:0cycw7c/16:0)) (PW001445); phospholipid biosynthesis (CL(19:0cycv8c/19:0cycv8c/17:0cycw7c/16:1(9Z))) (PW001446); phospholipid biosynthesis (CL(19:0cycv8c/19:0cycv8c/17:0cycw7c/17:0cycw7c)) (PW001447); phospholipid biosynthesis (CL(19:0cycv8c/19:0cycv8c/19:0cycv8c/14:0)) (PW001448); phospholipid biosynthesis (CL(19:0cycw8c/10:0/10:0/10:0)) (PW001994); phospholipid biosynthesis (PE(16:0/10:0(3-OH))) (PW001741); phospholipid biosynthesis (PE(16:0/12:0(3-OH))) (PW001744); phospholipid biosynthesis (PE(16:0/18:0)) (PW001748); phospholipid biosynthesis (PE(16:0/19:iso)) (PW001751); phospholipid biosynthesis (PE(16:1(9Z)/10:0(3-OH))) (PW001753); phospholipid biosynthesis (PE(16:1(9Z)/12:0(3-OH))) (PW001755); phospholipid biosynthesis (PE(16:1(9Z)/18:0)) (PW001758); phospholipid biosynthesis (PE(16:1(9Z)/19:iso)) (PW001760); phospholipid biosynthesis (PE(18:0/14:0)) (PW001765); phospholipid biosynthesis (PE(18:0/16:0)) (PW001767); phospholipid biosynthesis (PE(18:0/16:1(9Z))) (PW001770); phospholipid biosynthesis (PE(18:0/18:0)) (PW001772); phospholipid biosynthesis (PE(18:0/18:1(9Z))) (PW001774); phospholipid biosynthesis (PE(18:1(9Z)/10:0(3-OH))) (PW001779); phospholipid biosynthesis (PE(18:1(9Z)/12:0(3-OH))) (PW001780); phospholipid biosynthesis (PE(19:iso/10:0)) (PW001786); phospholipid biosynthesis (PE(19:iso/12:0)) (PW001787); phospholipid biosynthesis CDP-DG(10:0/10:0) I (PW001743); phospholipid biosynthesis CDP-DG(10:0/10:0) II (PW001815); phospholipid biosynthesis CDP-DG(10:0/10:0) III (PW001816); phospholipid biosynthesis CDP-DG(10:0/10:0) IV (PW001817)

Protein: CDP-diacylglycerol--serine O-phosphatidyltransferase (pssA, b2585, UniProt P23830); also called Phosphatidylserine synthase (part 1 of 3)